EC 3.1.3.8: 3-phytase (BRENDA) (part 1 of 16)
Reaction: myo-inositol hexakisphosphate + H2O = 1D-myo-inositol 1,2,4,5,6-pentakisphosphate + phosphate
Class: Hydrolases > Acting on ester bonds > Phosphoric-monoester hydrolases
Synonyms: More, phytase, phytate 6-phosphatase, 1-phytase, phytate 1-phosphatase, PAP, PhyH, MYO-inositol-hexaphosphate 3-phosphohydrolase, pH 2.5 optimum acid phosphatase, Phytate 3-phosphatase, alkaline phytase, purple acid phosphatase, PhyA2, MOK1 phytase, PhyK, 3-phytase, PhyC, AppA2 phytase, appA phytase, Natuphos, PhyA, 3-phytase A, PhyA phytase, AppA, Ronozyme P, histidine acid phosphatase, PhyB, Phy, myo-inositolhexakisphosphate phosphohydrolase, myo-inositol hexakisphosphate phosphohydrolase, HAP, myo-inositol hexakisphosphate 3-phosphohydrolase, beta-propeller phytase, Allzyme, pGP209 phytase, pGF11 phytase, myo-inositol hexaphosphate phosphohydrolase, myo-inositol hexakiphosphate phosphohydrolase, myo-inositol-hexaphosphate phosphohydrolase, Allzyme phytase, experimental phytase SP 1002, phytase A, tfphyA, Afp, phyL, 168phyA, 3'-phytase, microbial phytase, AtPAP15, AppA2, PAPhys, PAP type I, HAP phytase, cysteine phytase, ASR1, cell-bound phytase, PPHY, phytase C, protease-resistant phytase, alkaline beta-propeller phytase, PhyA115, acid phytase, RO2, RO1, histidine acid phytase, acidic histidine acid phosphatase, PhyH49, PhyB49, BPP, dual-domain BPP, PhyP, myo-inositol hexakis phosphohydrolase, PAPhy, LlALP1, neutral phytase, PhyCm, LlALP2, PAPhy_a1.1, St-Phy, agpP, ruminant microbial phytase, RPHY1, myo-inositol hexakisphosphate hydrolase, phyS, AppAS, HvPAPhy_a, YkAPPA, PJ3 phytase, myo-inositol-hexakisphosphate phosphohydrolase, BIFPSEUDO_03792, Blon_0263, appA_Gw, PhyTX52, Aspergillus niger N25 phytase, 3-phytase B, histidine acid phosphatase phytase, StPhy, PHY US573, MiPhyA, myo-inositol 1,2,3,4,5,6-hexakisphosphate phosphohydrolase, NLP_0515, HAP-phytase, phy168, YmPh, PSphy, PHY US42, YeAPPA, RMPhy1, MYCTH_2306203, AgpP phytase
KEGG pathways: Aminobenzoate degradation; Biosynthesis of secondary metabolites; Glycerolipid metabolism; Glycine, serine and threonine metabolism; Glycolysis / Gluconeogenesis; Inositol phosphate metabolism; Methane metabolism; Microbial metabolism in diverse environments; Purine metabolism; Pyrimidine metabolism; Riboflavin metabolism; Starch and sucrose metabolism; Vitamin B6 metabolism
MetaCyc pathways: 1,3-propanediol biosynthesis (engineered); L-serine biosynthesis I; L-serine biosynthesis II; UTP and CTP dephosphorylation I; adenosine nucleotides degradation II; gluconeogenesis III; glucose and glucose-1-phosphate degradation; phytate degradation I; pyridoxal 5'-phosphate salvage II (plants); pyrimidine deoxyribonucleotides biosynthesis from CTP; pyrimidine deoxyribonucleotides de novo biosynthesis I; pyrimidine deoxyribonucleotides de novo biosynthesis III; pyrimidine deoxyribonucleotides de novo biosynthesis IV
BRENDA pathways: degradation of aromatic, nitrogen containing compounds; myo-inositol biosynthesis; purine metabolism; serine metabolism

Nayini, N.R.; Markakis, P. Phytic acid (1986), Phytic Acid, Chemistry and Applications (Graf, E. , ed. ), , 101-118.
Organisms: Aspergillus ficuum, Aspergillus niger, Aspergillus niger NRRL 65, Aspergillus terreus, Aspergillus terreus 9A1, Bacillus subtilis, Klebsiella aerogenes, Millerozyma farinosa, Pseudomonas sp., Saccharomyces sp., Rhizopus microsporus var. oligosporus, Rhizopus microsporus var. oligosporus NRRL 2710
Protein: The enzyme may be a 3-phytase (EC 3.1.3.8), or a 4-phytase (synonym 6-phytase, EC 3.1.3.26). The product of the hydrolysis of myo-inositol hexakisphosphate to 1D-myo-inositol 1,2,4,5,6-pentakisphosphate or alternatively 1D-myo-inositol 1,2,3,5,6-pentakisphosphate has not been identified. [Klebsiella aerogenes, Millerozyma farinosa, Pseudomonas sp., Saccharomyces sp.]; The enzyme may be a 3-phytase (EC 3.1.3.8), or a 4-phytase (synonym 6-phytase, EC 3.1.3.26). The product of the hydrolysis of myo-inositol hexakisphosphate to 1D-myo-inositol 1,2,4,5,6-pentakisphosphate or alternatively 1D-myo-inositol 1,2,3,5,6-pentakisphosphate has not been identified.; NRRL 2710 [Rhizopus microsporus var. oligosporus]; NRRL 2710 [Rhizopus microsporus var. oligosporus NRRL 2710]
Substrates and products: myo-inositol hexakisphosphate + H2O -> 1-L-myo-inositol 1,2,4,5,6-pentakisphosphate + myo-inositol-1,2,5,6 tetrakisphosphate + phosphate [Bacillus subtilis, Aspergillus niger, Klebsiella aerogenes, Pseudomonas sp., Aspergillus terreus, Saccharomyces sp., Aspergillus ficuum, Rhizopus microsporus var. oligosporus, Millerozyma farinosa, Aspergillus terreus 9A1, Rhizopus microsporus var. oligosporus NRRL 2710, Aspergillus niger NRRL 65]
Inhibitors (-): F- [Aspergillus ficuum, Aspergillus niger]
KM: 0.1 mM for myo-inositol hexakisphosphate (at pH 5.3) [Aspergillus ficuum]; 0.2 mM for myo-inositol hexakisphosphate [Pseudomonas sp.]; 0.2 mM for myo-inositol hexakisphosphate (at pH 2.5) [Aspergillus ficuum]; 2.1 mM for myo-inositol hexakisphosphate [Saccharomyces sp.]; 2.8 mM for myo-inositol hexakisphosphate [Rhizopus microsporus var. oligosporus]
Localisation: extracellular [Bacillus subtilis, Aspergillus niger, Aspergillus terreus, Saccharomyces sp., Aspergillus ficuum, Rhizopus microsporus var. oligosporus]
Molecular weight: 220000 Da (gel filtration) [Aspergillus terreus]
pH optimum: 2.5 [Aspergillus niger, Aspergillus ficuum]; 4-5 [Klebsiella aerogenes]; 4.5 [Klebsiella aerogenes, Aspergillus terreus, Rhizopus microsporus var. oligosporus]; 5.6 [Rhizopus microsporus var. oligosporus]; 7.5 [Bacillus subtilis]

Greiner, R.; Haller, E.; Konietzny, U.; Jany, K.D. Purification and characterization of a phytase from Klebsiella terrigena (1997), Arch. Biochem. Biophys., 341, 201-206.
Organisms: Raoultella terrigena
Natural substrates and products: the enzyme is inducible under carbon limitation in the presence of myo-inositol hexakisphosphate
Substrates and products: 1-naphthyl phosphate + H2O -> 1-naphthol + phosphate; 2-naphthyl phosphate + H2O -> 2-naphthol + phosphate; 4-nitrophenyl phosphate + H2O -> 4-nitrophenol + phosphate; ADP + H2O -> ?; AMP + H2O -> adenosine + phosphate; ATP + H2O -> ?; D-fructose 6-phosphate + H2O -> D-fructose + phosphate; diphosphate + H2O -> 2 phosphate; fructose 1,6-diphosphate + H2O -> ?; Glucose 6-phosphate + H2O -> Glucose + phosphate; glycerol 2-phosphate + H2O -> glycerol + phosphate; GTP + H2O -> ?; myo-inositol hexakisphosphate + H2O -> 1-L-myo-inositol 1,2,4,5,6-pentakisphosphate + myo-inositol-1,2,5,6 tetrakisphosphate + phosphate; NADP+ + H2O -> ?
Inhibitors (-): Ca2+ (0.1-1 mM, slight inhibition); Cu2+ (0.1-1 mM, strong inhibition); F-; Mn2+ (0.1-1 mM, slight inhibition); molybdate; phosphate; vanadate; Zn2+ (0.1-1 mM, strong inhibition)
KM: 0.3 mM for myo-inositol hexakisphosphate; 6 mM for NADP+; 18 mM for fructose 1,6-diphosphate; 20 mM for glucose 6-phosphate; 55 mM for ATP; 56 mM for fructose 6-phosphate; 78 mM for diphosphate; 90 mM for ADP; 95 mM for AMP; 110 mM for Glycerol 2-phosphate; 120 mM for 4-nitrophenyl phosphate; 230 mM for 2-naphthyl phosphate; 250 mM for 1-naphthyl phosphate
kcat: 2 s-1 for glucose 6-phosphate; 2 s-1 for 1-naphthyl phosphate; 4 s-1 for Glycerol 2-phosphate; 6 s-1 for ATP; 6 s-1 for fructose 6-phosphate; 6 s-1 for 2-naphthyl phosphate; 8 s-1 for AMP; 9 s-1 for ADP; 10 s-1 for fructose 1,6-diphosphate; 11 s-1 for diphosphate; 20 s-1 for 4-nitrophenyl phosphate; 46 s-1 for NADP+; 180 s-1 for myo-inositol hexakisphosphate
Specific activity: 205 µmol/min/mg
Subunits: monomer (x * 40000, SDS-PAGE)
Molecular weight: 40000 Da (gel filtration)
pH optimum: 5
Temperature optimum: 58 °C
pH stability: 1 (4°C, 24 h, 85% loss of activity); 2 (4°C, 24 h, 45% loss of activity); 3-9 (4°C, 10 days, no loss of activity); 5 (30-50°C, no loss of activity)
Thermal stability: 40 °C (1 h, stable up to); 50 °C (1 h, 20% loss of activity); 60 °C (1 h, complete inactivation)

Irving, G.C.J.; Cosgrove, D.J. Inositol phosphate phosphatases of microbial origin: the inositol pentaphosphate products of Aspergillus ficuum phytases (1972), J. Bacteriol., 112, 434-438.
Organisms: Aspergillus ficuum
Substrates and products: myo-inositol hexakisphosphate + H2O -> 1-L-myo-inositol 1,2,4,5,6-pentakisphosphate + myo-inositol-1,2,5,6 tetrakisphosphate + phosphate (product: a mixture of two pentaphosphates: the major component is 1-myo-inositol 1,2,4,5,6-pentakisphosphate and the other is 1-myo-inositol 1,2,3,4,5-pentakisphosphate)
Localisation: extracellular

Han, Y.W.; Wilfred, A.G. Phytate hydrolysis in soybean and cottonseed meals by Aspergillus ficuum phytase (1988), J. Agric. Food Chem., 36, 259-262.
Organisms: Aspergillus ficuum
Substrates and products: myo-inositol hexakisphosphate + H2O -> 1-L-myo-inositol 1,2,4,5,6-pentakisphosphate + myo-inositol-1,2,5,6 tetrakisphosphate + phosphate (about 85% of myo-inositol hexakisphosphate in soybean meal is hydrolyzed by the enzyme whereas only 67% of the myo-inositol hexakisphosphate in cottonseed meal is hydrolyzed by the same enzyme treatment)

Rodriguez, E.; Mullaney, E.J.; Lei, X.G. Expression of the Aspergillus fumigatus phytase gene in Pichia pastoris and characterization of the recombinant enzyme (2000), Biochem. Biophys. Res. Commun., 268, 373-378.
Organisms: Aspergillus fumigatus
Protein: The enzyme may be a 3-phytase (EC 3.1.3.8), or a 4-phytase (synonym 6-phytase, EC 3.1.3.26). The product of the hydrolysis of myo-inositol hexakisphosphate to 1D-myo-inositol 1,2,4,5,6-pentakisphosphate or alternatively 1D-myo-inositol 1,2,3,5,6-pentakisphosphate has not been identified.
Substrates and products: 4-nitrophenyl phosphate + H2O -> 4-nitrophenol + phosphate; myo-inositol hexakisphosphate + H2O -> ? + phosphate; myo-inositol hexakisphosphate + H2O -> 1-L-myo-inositol 1,2,4,5,6-pentakisphosphate + myo-inositol-1,2,5,6 tetrakisphosphate + phosphate
KM: 1.38 mM for 4-nitrophenyl phosphate; 1.38 mM for 4-nitrophenyl phosphate (pH 2.5); 2.84 mM for myo-inositol hexakisphosphate; 2.84 mM for myo-inositol hexakisphosphate (pH 5.5)
kcat: 99 s-1 for 4-nitrophenyl phosphate; 114 s-1 for myo-inositol hexakisphosphate; 357500 s-1 for 4-nitrophenyl phosphate (pH 2.5); 358000 s-1 for 4-nitrophenyl phosphate (pH 2.5); 411700 s-1 for myo-inositol hexakisphosphate (pH 5.5); 412000 s-1 for myo-inositol hexakisphosphate (pH 5.5)
Post-translational modification: glycoprotein (36% glycosylation); side-chain modification (36% glycosylation)
Subunits: x * 76000, SDS-PAGE before deglycosylation; x * 49000, SDS-PAGE after deglycosylation; monomer (1 * 76000, SDS-PAGE)
Molecular weight: 49000 Da (x * 49000, SDS-PAGE after deglycosylation); 76000 Da (1 * 76000, SDS-PAGE); 76000 Da (x * 76000, SDS-PAGE before deglycosylation); 92000 Da (nondenaturing PAGE); 92000 Da (non-denaturing PAGE)
pH optimum: 6; 6 (and a second lower optimum at pH 4.0, reaction with phytate)
pH range: 3.5-7 (pH 3.5: about 35% of maximal activity, pH 7.0: about 70% of maximal activity); 3.5-7 (pH 3.5: about 35% of maximal activity, pH 7.0: about 70% of maximal activity, reaction with phytate)
Temperature optimum: 60 °C
Temperature range: 37-80 °C (about 45% of maximal activity at 37°C and at 80°C)
Thermal stability: better thermostability at 65°C and at 90°C when sodium acetate is used as the buffer, pH 5.5, than that of sodium citrate at either low, 10 mM or high, 0.2 M, concentration; 37 °C (20 min, less than 5% of activity of enzyme in 0.01 M sodium citrate buffer, about 5% loss of activity in 0.2 M sodium citrate buffer, about 10% loss of activity in 0.2 M sodium acetate buffer, about 15% loss of activity in 0.01 sodium acetate bugffer); 65 °C (20 min, about 35% loss of activity in 0.01 M sodium acetate buffer, about 40% loss of activity in 0.2 M acetate buffer, about 45% loss of activity in 0.01 M sodium citrate buffer, about 65% loss of activity in 0.2 M sodium citrate buffer); 90 °C (20 min, about 35% loss of activity in 0.01 M sodium acetate buffer, about 40% loss of activity in 0.2 M acetate buffer, about 45% loss of activity in 0.01 M sodium citrate buffer, about 65% loss of activity in 0.2 M sodium citrate buffer)
Cloning: expression in Pichia pastoris
Purification: recombinant enzyme

Wyss, M.; Pasamontes, L.; Friedlein, A.; Remy, R.; Tessier, M.; Kronenberger, A.; Middendorf, A.; Lehmann, M.; Schoebelen, L.; Röthlisberger, U.; Kusznir, E.; Wahl, G.; Muller, F.; Lahm, H.W.; Vogel, K.; van Loon, A.P.G.M. Biophysical characterization of fungal phytases (myo-inositol hexakisphosphate phosphohydrolase): molecular size, glycosylation pattern, and engineering of proteolytic resistance (1999), Appl. Environ. Microbiol., 65, 359-366.
Organisms: Aspergillus fumigatus, Aspergillus terreus, Aspergillus terreus 9A1, Aspergillus terreus CBS, Aspergillus nidulans, Aspergillus niger, Aspergillus niger CB, Aspergillus niger Naturphos, Escherichia coli, Thermomyces dupontii, Thermothelomyces heterothallicus
Protein: phyA (O00093) [Aspergillus nidulans]; phyA (P34752) [Aspergillus niger, Aspergillus niger CB, Aspergillus niger Naturphos]; The enzyme may be a 3-phytase (EC 3.1.3.8), or a 4-phytase (synonym 6-phytase, EC 3.1.3.26). The product of the hydrolysis of myo-inositol hexakisphosphate to 1D-myo-inositol 1,2,4,5,6-pentakisphosphate or alternatively 1D-myo-inositol 1,2,3,5,6-pentakisphosphate has not been identified. [Escherichia coli]; O00096 [Thermomyces dupontii]; PHYA (O00107) (The enzyme may be a 3-phytase (EC 3.1.3.8), or a 4-phytase (synonym 6-phytase, EC 3.1.3.26). The product of the hydrolysis of myo-inositol hexakisphosphate to 1D-myo-inositol 1,2,4,5,6-pentakisphosphate or alternatively 1D-myo-inositol 1,2,3,5,6-pentakisphosphate has not been identified.) [Thermothelomyces heterothallicus]
Substrates and products: myo-inositol hexakisphosphate + H2O -> 1-L-myo-inositol 1,2,4,5,6-pentakisphosphate + myo-inositol-1,2,5,6 tetrakisphosphate + phosphate [Escherichia coli, Aspergillus terreus, Aspergillus fumigatus, Aspergillus niger, Thermothelomyces heterothallicus, Thermomyces dupontii, Aspergillus nidulans, Aspergillus niger Naturphos, Aspergillus terreus 9A1, Aspergillus niger CB, Aspergillus terreus CBS]
Post-translational modification: no modification (no glycosylation) [Escherichia coli]; side-chain modification (extent of glycosylation is moderate when the fungal phytases are expressed in filamentous fungi, they are excessive when the phytases are expressed in yeasts) [Aspergillus terreus, Aspergillus fumigatus, Aspergillus niger, Thermothelomyces heterothallicus, Thermomyces dupontii, Aspergillus nidulans]; side-chain modification (glycosylation sites: Asn residues 27, 105, 207, 230, 339 and 376 are glycosylated in all of the peptides analyzed. Asn59 and Asn120 are both glycosylated in only one of the peptides examined. No glycosylation at Asn352 and Asn338. The incomplete glycosylation of Asn residues 59 and 120 may be one of the reasons for the MW heterogeneity of Aspergillus niger phytase) [Aspergillus niger]; side-chain modification (glycosylation is moderate in Aspergillus niger, it is excessive and highly variable in Hansenula polymorpha and Saccharomyces cerevisiae) [Aspergillus fumigatus]
Variants: K186G/R187Q (mutant protein with reduced susceptibility to proteolysis) [Aspergillus nidulans]; R151L (mutation has no effect on specific activity) [Aspergillus fumigatus]; R151L/S152N (mutant protein with reduced susceptibility to proteolysis) [Aspergillus fumigatus]; S152N (mutant protein with reduced susceptibility to proteolysis) [Aspergillus fumigatus]; S152N (mutation has no effect on specific activity) [Aspergillus fumigatus]
Subunits: monomer (1 * 49034-49360, calculation from nucleotide sequence) [Aspergillus nidulans]; monomer (1 * 49775, calculation from nucleotide sequence) [Thermomyces dupontii]; monomer (1 * 60550, Aspergillus terreus 9A1, SDS-PAGE) [Aspergillus terreus]; monomer (1 * 50524, calculation from nucleotide sequence) [Thermothelomyces heterothallicus]; monomer (1 * 74530, Aspergillus niger CB, SDS-PAGE) [Aspergillus niger]; monomer (1 * 62890, SDS-PAGE) [Thermothelomyces heterothallicus]; monomer (1 * 66360, Aspergillus niger Naturphos, SDS-PAGE) [Aspergillus niger]; monomer (1 * 72360, batch 1, SDS-PAGE) [Aspergillus fumigatus]; monomer (1 * 66430, SDS-PAGE) [Aspergillus nidulans]; monomer (1 * 60770, batch 2, SDS-PAGE) [Aspergillus fumigatus]; monomer (1 * 128400, SDS-PAGE) [Thermomyces dupontii]; monomer (1 * 82110, Aspergillus terreus CBS, SDS-PAGE) [Aspergillus terreus]; monomer (1 * 45846, calculation from nucleotide sequence) [Escherichia coli]; monomer (1 * 47270, SDS-PAGE) [Escherichia coli]; monomer (1 * 48658-48973, Aspergillus niger CB, calculation from nucleotide sequence) [Aspergillus niger]; monomer (1 * 48423, Aspergillus niger Naturphos, calculation from nucleotide sequence) [Aspergillus niger]; monomer (1 * 48570-49166, Aspergillus terreus CBS, calculation from nucleotide sequence) [Aspergillus terreus]; monomer (1 * 48276, calculation from nucleotide sequence) [Aspergillus fumigatus]; monomer (1 * 48159, Aspergillus terreus 9A1, calculation from nucleotide sequence) [Aspergillus terreus]
Molecular weight: 39190 Da (gel filtration) [Escherichia coli]; 45846 Da (1 * 45846, calculation from nucleotide sequence) [Escherichia coli]; 47060 Da (analytical ultracentrifugation) [Escherichia coli]; 47270 Da (1 * 47270, SDS-PAGE) [Escherichia coli]; 48159 Da (1 * 48159, Aspergillus terreus 9A1, calculation from nucleotide sequence) [Aspergillus terreus]; 48276 Da (1 * 48276, calculation from nucleotide sequence) [Aspergillus fumigatus]; 48423 Da (1 * 48423, Aspergillus niger Naturphos, calculation from nucleotide sequence) [Aspergillus niger]; 49775 Da (1 * 49775, calculation from nucleotide sequence) [Thermomyces dupontii]; 50524 Da (1 * 50524, calculation from nucleotide sequence) [Thermothelomyces heterothallicus]; 60550 Da (1 * 60550, Aspergillus terreus 9A1, SDS-PAGE) [Aspergillus terreus]; 60740 Da (analytical ultracentrifugation) [Aspergillus nidulans]; 60770 Da (1 * 60770, batch 2, SDS-PAGE) [Aspergillus fumigatus]; 62890 Da (1 * 62890, SDS-PAGE) [Thermothelomyces heterothallicus]; 64890 Da (Aspergillus niger Natuphos, analytical ultracentrifugation) [Aspergillus niger]; 66150 Da (analytical ultracentrifugation) [Thermothelomyces heterothallicus]; 66360 Da (1 * 66360, Aspergillus niger Naturphos, SDS-PAGE) [Aspergillus niger]; 66430 Da (1 * 66430, SDS-PAGE) [Aspergillus nidulans]; 70380 Da (Aspergillus terreus 9A1, analytical ultracentrifugation) [Aspergillus terreus]; 70740 Da (analytical ultracentrifugation) [Aspergillus fumigatus]; 71020 Da (Aspergillus niger CB, analytical ultracentrifugation) [Aspergillus niger]; 72360 Da (1 * 72360, batch 1, SDS-PAGE) [Aspergillus fumigatus]; 73800 Da (gel filtration) [Thermothelomyces heterothallicus]; 74530 Da (1 * 74530, Aspergillus niger CB, SDS-PAGE) [Aspergillus niger]; 77850 Da (batch 1, gel filtration) [Aspergillus nidulans]; 78030 Da (Aspergillus terreus CBS, analytical ultracentrifugation) [Aspergillus terreus]; 79900 Da (Aspergillus terreus 9A1, gel filtration) [Aspergillus terreus]; 82110 Da (1 * 82110, Aspergillus terreus CBS, SDS-PAGE) [Aspergillus terreus]; 82360 Da (Aspergillus niger Natuphos, SDS-PAGE) [Aspergillus niger]; 86940 Da (batch 2, gel filtration) [Aspergillus nidulans]; 90500 Da (gel filtration) [Aspergillus fumigatus]; 103000 Da (Aspergillus niger CB, gel filtration) [Aspergillus niger]; 115100 Da (Aspergillus terreus CBS, gel filtration) [Aspergillus terreus]; 128400 Da (1 * 128400, SDS-PAGE) [Thermomyces dupontii]; 136100 Da (analytical ultracentrifugation) [Thermomyces dupontii]
Stability: when expressed in Aspergillus niger, several fungal phytases are susceptible to limited proteolysis by proteases present in culture supernatant [Aspergillus terreus, Aspergillus fumigatus, Aspergillus niger, Thermothelomyces heterothallicus, Thermomyces dupontii, Aspergillus nidulans]
Cloning: expression in Aspergillus niger, Saccharomyces cerevisiae or Hansenula polymorpha [Aspergillus fumigatus]

Mitchell, D.B.; Vogel, K.; Weimann, B.J.; Pasamontes, L.; van Loon, A.P.G.M. The phytase subfamily of histidine acid phosphatases: isolation of genes for two novel phytases from the fungi Aspergillus terreus and Myceliophthora thermophila (1997), Microbiology, 143, 245-252.
Organisms: Aspergillus niger, Aspergillus terreus, Aspergillus terreus 9A1, Thermothelomyces heterothallicus
Protein: The enzyme may be a 3-phytase (EC 3.1.3.8), or a 4-phytase (synonym 6-phytase, EC 3.1.3.26). The product of the hydrolysis of myo-inositol hexakisphosphate to 1D-myo-inositol 1,2,4,5,6-pentakisphosphate or alternatively 1D-myo-inositol 1,2,3,5,6-pentakisphosphate has not been identified. [Thermothelomyces heterothallicus]
Substrates and products: 4-nitrophenyl phosphate + H2O -> 4-nitrophenol + phosphate [Aspergillus niger, Aspergillus terreus, Aspergillus terreus 9A1]; myo-inositol hexakisphosphate + H2O -> 1-L-myo-inositol 1,2,4,5,6-pentakisphosphate + myo-inositol-1,2,5,6 tetrakisphosphate + phosphate [Aspergillus niger, Aspergillus terreus, Thermothelomyces heterothallicus, Aspergillus terreus 9A1]
pH optimum: 2.5-5 (hydrolysis of myo-inositol hexakisphosphate) [Aspergillus niger]; 3-4.5 (hydrolysis of 4-nitrophenyl phosphate) [Aspergillus terreus]; 3.5-4.5 (hydrolysis of 4-nitrophenyl phosphate) [Thermothelomyces heterothallicus]; 5.5 [Aspergillus niger]; 5.5 (hydrolysis of myo-inositol hexakisphosphate) [Aspergillus terreus, Thermothelomyces heterothallicus]
pH range: 2-5.7 (pH 2.0: about 10% of maximal activity, pH 5.7: about 40% of maximal activity, hydrolysis of myo-inositol hexakisphosphate) [Aspergillus niger]; 4.5-7 (pH 4.5: about 70% of maximal activity, pH 7.0: about 45% of maximal activity, hydrolysis of myo-inositol hexakisphosphate) [Thermothelomyces heterothallicus]; 4.5-6.5 (pH 4.5: about 40% of maximal activity, pH 6.5: about 70% of maximal activity, hydrolysis of myo-inositol hexakisphosphate) [Aspergillus terreus]

Dvorakova, J.; Volfova, O.; Kopecky, J. Characterization of phytase produced by Aspergillus niger (1997), Folia Microbiol. (Praha), 42, 349-352.
Organisms: Aspergillus niger
Substrates and products: 2-phosphoglycerate + H2O -> glyceric acid + phosphate; 4-nitrophenyl phosphate + H2O -> 4-nitrophenol + phosphate; 6-phosphogluconate + H2O -> gluconate + phosphate; ADP + H2O -> ?; AMP + H2O -> adenosine + phosphate (no activity); ATP + H2O -> ?; D-fructose 6-phosphate + H2O -> D-fructose + phosphate; D-ribose 5-phosphate + H2O -> D-ribose + phosphate; fructose 1,6-diphosphate + H2O -> ?; glucose 1-phosphate + H2O -> glucose + phosphate; Glucose 6-phosphate + H2O -> Glucose + phosphate; glycerol 2-phosphate + H2O -> glycerol + phosphate; glycerol 3-phosphate + H2O -> glycerol + phosphate; myo-inositol hexakisphosphate + H2O -> 1-L-myo-inositol 1,2,4,5,6-pentakisphosphate + myo-inositol-1,2,5,6 tetrakisphosphate + phosphate; myo-inositol hexakisphosphate + H2O -> 1-L-myo-inositol 1,2,4,5,6-pentakisphosphate + myo-inositol-1,2,5,6 tetrakisphosphate + phosphate (calcium myo-inositol hexakisphosphate); myo-inositol hexakisphosphate + H2O -> 1-L-myo-inositol 1,2,4,5,6-pentakisphosphate + myo-inositol-1,2,5,6 tetrakisphosphate + phosphate (dodecasodium myo-inositol hexakisphosphate); phenyl phosphate + H2O -> phenol + phosphate; riboflavin 5'-phosphate + H2O -> riboflavin + phosphate
Metals and ions: Ca2+ (0.2 mM, 12% increase of activity); Mg2+ (0.2 mM, 6% increase of activity); Mn2+ (0.2 mM, 59% increase of activity)
Inhibitors (-): Cd2+; Cu2+; F-; Hg2+; phosphate; Sn2+; Zn2+
KM: 0.44 mM for myo-inositol hexakisphosphate; 0.45 mM for myo-inositol hexakisphosphate
Specific activity: 45.78 µmol/min/mg
Localisation: extracellular
Post-translational modification: side-chain modification (glycoprotein)
Subunits: monomer (1 * 90000-100000, SDS-PAGE)
Molecular weight: 100000 Da (gel filtration)
pH optimum: 5
Temperature optimum: 55 °C
pH stability: 2-7 (40°C, 2 h, stable)
Thermal stability: 40 °C (pH 2-7, 2 h, stable); 60 °C (10 min, 5% loss of activity); 70 °C (10 min, 10% loss of activity); 80 °C (10 min, 25% loss of activity)

Ullah, A.H.J.; Cummins, B.J.; Dischinger, H.C. Cyclohexanedione modification of arginine at the active site of Aspergillus ficuum phytase (1991), Biochem. Biophys. Res. Commun., 178, 45-53.
Organisms: Aspergillus ficuum
Substrates and products: 4-nitrophenyl phosphate + H2O -> 4-nitrophenol + phosphate; ATP + H2O -> ?; diphosphate + H2O -> 2 phosphate; fructose 1,6-diphosphate + H2O -> ?; Glucose 6-phosphate + H2O -> Glucose + phosphate; myo-inositol hexakisphosphate + H2O -> 1-L-myo-inositol 1,2,4,5,6-pentakisphosphate + myo-inositol-1,2,5,6 tetrakisphosphate + phosphate; phenyl phosphate + H2O -> phenol + phosphate
Inhibitors (-): 1,2-Cyclohexanedione (about 7 Arg of the total 19 are modified, partially reversed by 0.2 M hydroxylamine)
Post-translational modification: side-chain modification

Pasamontes, L.; Haiker, M.; Wyss, M.; Tessier, M.; van Loon, A.P.G.M. Gene cloning, purification and characterization of a heat-stable phytase from the fungus Aspergillus fumigatus (1997), Appl. Environ. Microbiol., 63, 1696-1700.
Organisms: Aspergillus fumigatus
Substrates and products: 4-nitrophenyl phosphate + H2O -> 4-nitrophenol + phosphate; myo-inositol hexakisphosphate + H2O -> 1-L-myo-inositol 1,2,4,5,6-pentakisphosphate + myo-inositol-1,2,5,6 tetrakisphosphate + phosphate
Post-translational modification: side-chain modification (glycoprotein)
Subunits: x * 60000, SDS-PAGE; x * 48270, calculation from nucleotide sequence
Molecular weight: 48270 Da (x * 48270, calculation from nucleotide sequence); 60000 Da (x * 60000, SDS-PAGE)
pH optimum: 5 (hydrolysis of 4-nitrophenyl phosphate); 6-6.5 (hydrolysis of myo-inositol hexakisphosphate)
pH range: 3-5.5 (pH 3.0: about 55% of maximal activity, pH 5.5: about 50% of maximal activity, hydrolysis of 4-nitrophenyl phosphate)
Thermal stability: 90 °C (20 min, no discernible effect on secondary structure); 100 °C (half-life is close to 70 min)
Cloning: overexpression in Aspergillus niger

Shah, V.; Parekh, L.J. Phytase from Klebsiella sp. No. PG-2: Purification and properties (1990), Indian J. Biochem. Biophys., 27, 98-102.
Organisms: Klebsiella sp., Klebsiella sp. PG-2
Protein: The enzyme may be a 3-phytase (EC 3.1.3.8), or a 4-phytase (synonym 6-phytase, EC 3.1.3.26). The product of the hydrolysis of myo-inositol hexakisphosphate to 1D-myo-inositol 1,2,4,5,6-pentakisphosphate or alternatively 1D-myo-inositol 1,2,3,5,6-pentakisphosphate has not been identified.; No. PG-2 [Klebsiella sp.]; No. PG-2 [Klebsiella sp. PG-2]
Natural substrates and products: inducible enzyme [Klebsiella sp., Klebsiella sp. PG-2]
Substrates and products: 4-nitrophenyl phosphate + H2O -> 4-nitrophenol + phosphate (7.6% of the activity with myo-inositol hexakisphosphate) [Klebsiella sp., Klebsiella sp. PG-2]; inositol bisphosphate + H2O -> ? [Klebsiella sp., Klebsiella sp. PG-2]; inositol monophosphate + H2O -> inositol + phosphate [Klebsiella sp., Klebsiella sp. PG-2]; inositol pentaphosphate + H2O -> ? [Klebsiella sp.]; inositol tetraphosphate + H2O -> ? [Klebsiella sp.]; inositol triphosphate + H2O -> ? [Klebsiella sp.]; myo-inositol hexakisphosphate + H2O -> ? + phosphate [Klebsiella sp., Klebsiella sp. PG-2]
Inhibitors (-): Ag2+ [Klebsiella sp.]; Cu2+ [Klebsiella sp.]; F- [Klebsiella sp.]; Hg2+ [Klebsiella sp.]
KM: 2 mM for myo-inositol hexakisphosphate [Klebsiella sp.]; 2 mM for inositol triphosphate [Klebsiella sp.]; 2 mM for inositol monophosphate [Klebsiella sp.]; 2 mM for inositol pentaphosphate [Klebsiella sp.]; 2 mM for inositol tetraphosphate [Klebsiella sp.]; 2 mM for inositol bisphosphate [Klebsiella sp.]
Specific activity: 62.5 µmol/min/mg [Klebsiella sp.]
Molecular weight: 112000 Da (gel filtration) [Klebsiella sp.]
pH optimum: 6 (all inositol phosphates studied) [Klebsiella sp.]
Temperature optimum: 37 °C [Klebsiella sp.]
Thermal stability: 37 °C (stable up to) [Klebsiella sp.]; 50 °C (10 min, 37% loss of activity) [Klebsiella sp.]; 60 °C (10 min, complete inactivation) [Klebsiella sp.]

Panchal, T.; Wodzinski, R.J. Comparison of glycosylation patterns of phytase from Aspergillus niger (A. ficuum) NRRL 3135 and recombinant phytase (1998), Prep. Biochem. Biotechnol., 28, 201-217.
Organisms: Aspergillus niger, Aspergillus niger NRRL 3135
Protein: recombinant enzyme from strain van Tieghem [Aspergillus niger]
Substrates and products: myo-inositol hexakisphosphate + H2O -> 1-L-myo-inositol 1,2,4,5,6-pentakisphosphate + myo-inositol-1,2,5,6 tetrakisphosphate + phosphate [Aspergillus niger, Aspergillus niger NRRL 3135]
Post-translational modification: side-chain modification (glycoprotein) [Aspergillus niger]; side-chain modification (enzyme from strain NRRL 3135 and recombinant enzyme from Aspergillus niger van Tieghem are 35.29% glycosylated, only N-linked oligosaccharides, released mannose residues are (alpha1-2,3,6) linked, the trisaccharide core structure is nonfucosylated, the structure of N-linked oligosaccharides ranges from (Man)5(GlcNAc)2 to (Man)10(GlcNAc)2) [Aspergillus niger]
Subunits: monomer (1 * 55000, SDS-PAGE after deglycosylation) [Aspergillus niger]
Molecular weight: 55000 Da (1 * 55000, SDS-PAGE after deglycosylation) [Aspergillus niger]

Van Hartingsveldt, W.; van Zeijl, C.M.J.; Harteveld, C.M.; Gouka, R.J.; Suykerbuyk, M.E.G.; Luiten, R.G.M.; van Paridon, P.A.; Selten, G.C.M.; Veenstra, A.E.; van Gorcom, R.F.M.; van den Hondel, C.A.M.J.J. Cloning, characterization and overexpression of the phytase-encoding gene (phyA) of Aspergillus niger (1993), Gene, 127, 87-94.
Organisms: Aspergillus niger
Substrates and products: myo-inositol hexakisphosphate + H2O -> 1-L-myo-inositol 1,2,4,5,6-pentakisphosphate + myo-inositol-1,2,5,6 tetrakisphosphate + phosphate
Localisation: extracellular
Post-translational modification: side-chain modification (glycoprotein); side-chain modification (glycoprotein contains mannose, galactose and N-acetylglucosamine, ten potential N-glycosylation sites)
Subunits: monomer (1 * 80000, SDS-PAGE); monomer (x * 48800, calculation from nucleotide sequence)
Molecular weight: 48800 Da (x * 48800, calculation from nucleotide sequence); 80000 Da (1 * 80000, SDS-PAGE)

Jareonkitmongkol, S.; Ohya, M.; Watanabe, R.; Takagi, H.; Nakamori, S. Partial purification of phytase from a soil isolate bacterium Klebsiella oxytoca MO-3 (1997), J. Ferment. Bioeng., 83, 393-394.
Organisms: Klebsiella oxytoca, Klebsiella oxytoca MO-3
Protein: The enzyme may be a 3-phytase (EC 3.1.3.8), or a 4-phytase (synonym 6-phytase, EC 3.1.3.26). The product of the hydrolysis of myo-inositol hexakisphosphate to 1D-myo-inositol 1,2,4,5,6-pentakisphosphate or alternatively 1D-myo-inositol 1,2,3,5,6-pentakisphosphate has not been identified. [Klebsiella oxytoca]
Substrates and products: 4-nitrophenyl phosphate + H2O -> 4-nitrophenol + phosphate (less than 10% of the activity with myo-inositol hexakisphosphate) [Klebsiella oxytoca]; AMP + H2O -> adenosine + phosphate (less than 10% of the activity with myo-inositol hexakisphosphate) [Klebsiella oxytoca, Klebsiella oxytoca MO-3]; ATP + H2O -> ? (less than 10% of the activity with myo-inositol hexakisphosphate) [Klebsiella oxytoca, Klebsiella oxytoca MO-3]; diphosphate + H2O -> 2 phosphate (less than 10% of the activity with myo-inositol hexakisphosphate) [Klebsiella oxytoca, Klebsiella oxytoca MO-3]; Glucose 6-phosphate + H2O -> Glucose + phosphate (less than 10% of the activity with myo-inositol hexakisphosphate) [Klebsiella oxytoca, Klebsiella oxytoca MO-3]; glycerol 2-phosphate + H2O -> glycerol + phosphate (less than 10% of the activity with myo-inositol hexakisphosphate) [Klebsiella oxytoca, Klebsiella oxytoca MO-3]; inositol tetraphosphate + H2O -> ? (almost the same activity as with myo-inositol hexakisphosphate) [Klebsiella oxytoca]; inositol triphosphate + H2O -> ? (40% of the activity with myo-inositol hexakisphosphate) [Klebsiella oxytoca]; myo-inositol hexakisphosphate + H2O -> 1-L-myo-inositol 1,2,4,5,6-pentakisphosphate + myo-inositol-1,2,5,6 tetrakisphosphate + phosphate [Klebsiella oxytoca]
Inhibitors (-): Cu2+ [Klebsiella oxytoca]; EDTA [Klebsiella oxytoca]; F- (NaF) [Klebsiella oxytoca]; Fe2+ [Klebsiella oxytoca]; NEM [Klebsiella oxytoca]; Zn2+ [Klebsiella oxytoca]
Specific activity: 45.3 µmol/min/mg [Klebsiella oxytoca]
pH optimum: 5-6 [Klebsiella oxytoca]
pH stability: 4-8 (stable) [Klebsiella oxytoca]
Thermal stability: 60 °C (20 min, stable) [Klebsiella oxytoca]
Purification: partial [Klebsiella oxytoca]